Curated chemical-gene interactions, Comparative Toxicogenomics Database
Organism: Homo sapiens

Interactions in context:
- Phenylacetates inhibits the reaction [[HPGD protein results in increased metabolism of 11-hydroxy-5,8,12,14-eicosatetraenoic acid] which results in increased chemical synthesis of the compound] (PMID 21916491)

Effects on cell and tissue processes:
- the compound analog results in decreased cell population proliferation, in Human Umbilical Vein Endothelial Cells (PMID 25586183)
- the compound results in decreased cell population proliferation, in Human Umbilical Vein Endothelial Cells (PMID 25586183)

Compound: 11-oxoeicosatetraenoic acid (MeSH C571448)
